pyrroline-5-carboxylate reductase (Pyrroline-5-carboxylate reductase, proC, UniProt P0A9L8)

Organism: Escherichia coli K-12
EC: 1.5.1.2
Copies in the complex: 10

Function
Involved in oxidation-reduction process. L-proline + NAD(P)(+) = 1-pyrroline-5- carboxylate + NAD(P)H.

Reactions catalysed
1-Pyrroline-5-carboxylic acid + Hydrogen Ion + NADPH => NADP + L-Proline